IFIT5: innate immunity interactions
Curated in InnateDB. Organism: Homo sapiens.

- IFIT5 interacts with ELAVL1 (physical association; IFIT5 rna). anti bait coimmunoprecipitation, epithelial cell, cervical cell line, PMID 19322201
- IFIT5 interacts with NR2C2 (physical association). anti tag coimmunoprecipitation, epithelial cell, embryonic kidney cell line, PMID 26334375
- IFIT5 interacts with POLR2F (transcriptional regulation; IFIT5 dna). chromatin immunoprecipitation assay, lymphocyte, Burkitt lymphoma cell line, PMID 23994473
- ISG15 interacts with IFIT5 (physical association). affinity chromatography technology, PMID 16009940; unspecified method, epithelial cell, cervical cancer cell line, PMID 16009940
- Phosphorylation of IFIT5 by SRPK1 (phosphorylation reaction; SRPK1 as enzyme, IFIT5 as enzyme target). protein kinase assay, PMID 23602568